Category: Nuclear receptor subfamily 2 group C
Organism: Homo sapiens
Source: HGNC, mainclass

Members (2):
- NR2C1, NR2C2